SNCA (synuclein, alpha (non A4 component of amyloid precursor))
Signalling relations curated in SPIKE. Organism: Homo sapiens.

- Upstream: PRKN inhibits (-) SNCA by ubiquitination [Morris 2010, PMID 20418918]
- Downstream: SNCA regulates (effect not stated) MAPT. Extracted automatically from Kegg XML filespath:hsa05020
- Downstream: SNCA activates (+) INS. Extracted automatically from Kegg XML filespath:hsa05020
- Interacts with: TPPP [PMID 17027006]; CYCS (IP) [PMID 16713569]; VIM [PMID 16678164]; FYN (IP) [PMID 16713569]; SNCA [PMID 16764865]; SNCA [PMID 16764865]